Pathway figure: BCR signaling pathway and BCR-associated CXCR4 signaling in CLL
Paper: B cell receptor signaling and associated pathways in the pathogenesis of chronic lymphocytic leukemia. Vera K. Schmid, et al. Front Oncol. 2024;14(NA). PMC10926848, F4
Automatic matches of the figure's words to Homo sapiens gene names (unchecked): BCR, CD19, PTEN, LYN, SYK, PDK1, PLCG2, CXCL12, CXCR4, TSC1, TSC2, RHEB

Caption: BCR signaling pathway and BCR-associated CXCR4 signaling in CLL. Activated Src family kinases (SFKs), such as LYN, stimulate the phosphorylation of the immunoreceptor tyrosine-based activation motifs (ITAMs) located in the cytoplasmic Igα/Igβ signaling subunit of the BCR. This results in the recruitment and activation of SH2 domain-containing effectors, like SYK and ZAP-70, which phosphorylate BTK and CD19. SHP-1 inhibits the phosphorylation of the Igα ITAMs and SYK. Phosphorylated CD19 recruits the PI3K to the cell membrane, where it phosphorylates PIP2 to generate PIP3. Thereby, PI3K creates an essential docking platform for PH domain-containing signaling factors, such as PDK1, BTK and AKT. Binding to PIP3 results in membrane recruitment and activation of PDK1, BTK and AKT, which mediate the initiation of several BCR downstream signaling cascades, such as RAS/RAF/MEK/ERK signaling, NFAT, NF-κB and mTORC1 signaling. The phosphatase PTEN represses PI3K signaling by PIP3 dephosphorylation, generating PIP2. NFAT is activated by increased cytoplasmic Ca2+ concentrations, which are induced by PLCγ. NF-κB is retained in an inactive state by the inhibitor IκB. Phosphorylation of IKK leads to IκBs phosphorylation and degradation, finally resulting in NF-κB activation. TSC1/2 inhibits RHEB GTPase activity, which is required to induce mTORC1 activation. AKT- or ERK-mediated inhibition of TSC2, results in mTORC1 activation. In addition, binding of CXCL12 to CXCR4 induces CLL cell migration, survival and chemotaxis via the activation of the downstream signaling pathways MAPK/ERK, PI3K/AKT, PLCγ/Ca2+ and NF-κB. This figure was created with BioRender.com. BCR, B cell receptor; LYN, LCK/YES novel kinase; SYK, spleen tyrosine kinase; ZAP-70, CD3ζ-chain-associated protein of 70 kDa; SHP-1, Src homology region 2 domain-containing phosphatase-1; PI3K, phosphatidylinositol 3-kinase; PTEN, phosphatase and tensin homolog; PIP2, phosphatidylinositol-4,5-bisphosphate; PIP3, phosphatidylinositol-3,4,5-triphosphate; PDK1, 3-phosphoinositide-dependent protein kinase 1; PKB/AKT, protein kinase B; BTK, Bruton’s tyrosine kinase; PLCγ, phospholipase Cγ; PKC, protein kinase C; CXCL12, chemokine C-X-C motif ligand 12; CXCR4, C-X-C motif chemokine receptor; RAS, RAF, Rat sarcoma protein family; MEK; ERK, extracellular-signal-regulated kinase; IKK, IκB kinase complex; IκB, inhibitor of nuclear factor κB; NF-κB, nuclear factor kappa-light-chain-enhancer of activated B cells; NFAT, nuclear factor of activated T-cells; TSC1/2, tuberous sclerosis complex 1/2; RHEB, Ras homolog enriched in brain; mTOR complex mTORC1, mechanistic target of rapamycin; Ca2+, Calcium-Ion; GTP, Guanosine-5′-triphosphate; GDP, Guanosindiphosphat; P, phosphorylation
